Therapeutic approaches to reduce phosphopaties
Phosphate and Inflammation in Health and Kidney Disease. Carlos Novillo-Sarmiento, et al. Int J Mol Sci. 2026 Jan;27(1). PMC12787039, F3

Therapeutic approaches to reduce phosphopaties. Mg2+ acts as a pleiotropic modulator exerting multiple protective effects. It mitigates phosphate overload by inhibiting the phosphate transporter PiT-1, thereby reducing ROS generation, inflammation, and fibrosis through modulation of the Wnt/β-catenin signaling pathway and the formation of CPPs. Furthermore, Mg2+ downregulates the expression of osteogenic markers such as Runx2 and BMP-2, both implicated in the acquisition of an osteogenic phenotype. In renal cells (RCs), Mg2+ improves mitochondrial function and decreases oxidative stress. Together with Fetuin-A, Mg2+ limits CPP formation, preventing their deposition in soft tissues. Additionally, miR-125b suppresses Runx2 expression, contributing to the inhibition of vascular calcification. Zinc exerts antioxidative and cytoprotective effects by inhibiting ROS production and activating ERK1/2-mediated autophagy, as well as by inducing TNFAIP3 expression, a known inhibitor of the NF-κB pathway in VSMCs. Similarly, administration of Tempol reduces oxidative markers such as 8-OHdG and NOX4, while attenuating Runx2 and osteocalcin expression in VSMCs [37]. Melatonin also exerts antioxidant effects, reducing NOX4 expression in VSMCs and decreasing ROS production in Rcs. The Wnt/β-catenin and TGF-β signaling pathways are further modulated by DKK1 and SFRP1 in both VSMCs and ECs. In RCs, activation of AMPK and SIRT1 by AICAR or metformin enhances mitochondrial function, whereas in VSMCs these pathways inhibit NF-κB activity. In ECs, SIRT1 also reduces NOX4 expression, thereby attenuating oxidative stress. Additionally, αKlotho modulates the Wnt/β-catenin pathway in RCs, further supporting vascular and renal protection. Complementary therapeutic strategies include dietary phosphate restriction and the use of non–calcium-based phosphate binders to prevent phosphate toxicity and vascular calcification. PiT-1: Phosphate Transporter 1; ROS: Reactive Oxygen Species; CPPs: Calciprotein Particles; Runx2: Runt-related transcription factor 2; BMP-2: Bone Morphogenetic Protein 2; RCs: Renal tubular cells; TNFAIP3: Tumor necrosis factor alpha-induced protein 3; NF-κB: Nuclear Factor kappa B; VSMCs: Vascular Smooth Muscle Cells; 8-OhdG: 8-hydroxy-2′-deoxyguanosine; NOX4: NADPH Oxidase 4; TGF-β: Transforming Growth Factor Beta; DKK1: Dickkopf-1; SFRP1: Secreted Frizzled-Related Protein 1; AMPK: AMP-activated protein kinase; SIRT1: Sirtuin 1; ECs: Endothelial Cells

Text mining of the figure suggests these Homo sapiens genes: SIRT1, NOX4, CTNNB1, SFRP1, DKK1, CPP, MIA, TNFAIP3, BMP2, RUNX2
